Organism: Homo sapiens
Source: PhosphoSitePlus regulatory sites

Modified sites with a known effect (1):
- S462 phosphorylation: HLARRVRsDPGGGGL | function: protein stabilization; molecular association, regulation; intracellular localization | protein binding: 14-3-3 eta (induced) | PMID 18779327

Protein: MEX3B (mex-3 RNA binding family member B)
Protein type: RNA-binding; Ubiquitin conjugating system
UniProt: Q6ZN04
